Pathway figure: Interaction between the insulin/Igf-like (IIS) signaling pathway with immune function and pathogen resistance in Drosophila
Paper: Molecular Mechanisms of Aging and Immune System Regulation in Drosophila. Ioannis Eleftherianos, et al. Int J Mol Sci. 2012;13(8):9826-9844. PMC3431831, F1
Candidate Drosophila melanogaster genes, from OCR of the figure and alias matching: InR, chico, Lnk, Pten

Caption: Interaction between the insulin/Igf-like (IIS) signaling pathway with immune function and pathogen resistance in Drosophila. Insulin Receptor (InR) is initially activated upon binding of insulin-like peptides. The activated receptor either phosphorylates directly the enzyme phosphoinositide 3-kinase (PI3K) or acts indirectly through the insulin receptor substrate proteins Chico and Lnk. PI3K is a lipid kinase consisting of the regulatory subunit dP60 and the catalytic subunit dP110. PI3K is then recruited to the membrane where it phosphorylates the 3′ position of phosphatidylinositol-(4,5)-bisphosphate (PIP2) and thereby generates phosphatidylinositol-(3,4,5)-trisphosphate (PIP3). Elevated levels of PIP3 recruit the PH-domain-containing protein kinase B (PKB/AKT) to the plasma membrane, facilitating its activation by phosphoinositide-dependent kinase 1 (PDK1). PKB signals downstream by inhibiting the FOXO (forkhead box, subgroup “O”) family of transcription factors (dFOXO in Drosophila). Inhibition of the IIS pathway allows dFOXO to negatively regulate the expression of pro-aging genes and positively regulate the expression of anti-aging genes. PTEN is a negative regulator of the IIS pathway. It is not currently clear whether overexpression of Silent information regulator 2 (Sir2 or Sirtuin) increases longevity in Drosophila. Chico mutant flies have improved survival after bacterial infection that is not due to AMP up-regulation. Transcription factor dFOXO regulates antimicrobial peptide (AMP) transcription but its activation does not protect flies against pathogenic infection.
